MNXR111369: R07784

Reaction: 2,6-dibromohydroquinone (MNXM5446) = 2,6-dibromophenol (MNXM6686)
Not balanced or not checked.
Compounds:
- 2,6-dibromohydroquinone (MNXM5446; chebi:19390), C6H4Br2O2, charge 0, SMILES OC1=CC(Br)=C(O)C(Br)=C1
- 2,6-dibromophenol (MNXM6686; chebi:19391), C6H4Br2O, charge 0, SMILES OC1=C(Br)C=CC=C1Br

The same reaction in each source database:
- KEGG R07784: 2,6-Dibromophenol <=> 2,6-Dibromohydroquinone
- ModelSEED rxn07598 (R07784): 2,6-Dibromophenol = 2,6-Dibromohydroquinone
